Cardiac mitochondrion model: Arginine and proline metabolism
Organism: Homo sapiens
2 reactions.
The model file names no subsystems; reactions are grouped by the subsystem or pathway that their identifiers have in BiGG, VMH, KEGG or MetaCyc, so a group may be only a fragment of its pathway.

1. Argininosuccinate synthase (ARGSS), EC 6.3.4.5
   asp-L(c) + ATP C10H12N5O13P3 + citr-L(c) -> AMP C10H12N5O7P + N(omega)-(L-Arginino)succinate + H+ + Diphosphate  (cytosol)

2. Argininosuccinate lyase (ARGSL), EC 4.3.2.1
   N(omega)-(L-Arginino)succinate <-> arg-L(c) + Fumarate  (cytosol)